# D-ribulose 1,5-bisphosphate oxygenase
KEGG reaction R03140

Equation:
D-Ribulose 1,5-bisphosphate + Oxygen <=> 3-Phospho-D-glycerate + 2-Phosphoglycolate

Compounds:
* Oxygen (C00007, O2)
* 3-Phospho-D-glycerate (C00197, C3H7O7P)
* 2-Phosphoglycolate (C00988, C2H5O6P)
* D-Ribulose 1,5-bisphosphate (C01182, C5H12O11P2)

Substrate-product pairs:
* 3-Phospho-D-glycerate / D-Ribulose 1,5-bisphosphate (RC00172)
* 2-Phosphoglycolate / D-Ribulose 1,5-bisphosphate (RC00859)

Pathways:
* Glyoxylate and dicarboxylate metabolism (map00630)
* Metabolic pathways (map01100)
* Biosynthesis of secondary metabolites (map01110)
* Carbon metabolism (map01200)

Modules:
* Photorespiration (M00532)
* Pentose bisphosphate pathway (nucleoside degradation), archaea, nucleoside/NMP => 3-PGA/glycerone phosphate (M00968)

Enzymes:
* ribulose-bisphosphate carboxylase (EC 4.1.1.39)

Orthologs:
* ribulose-bisphosphate carboxylase large chain (rbcL, cbbL, K01601): Arabidopsis rbcL
* ribulose-bisphosphate carboxylase small chain (rbcS, cbbS, K01602): Arabidopsis RBCS1A, RBCS3B, RBCS2B, RBCS1B

Comment:
* ribulose-bisphosphate carboxylase (see R00024) also utilizes O2 instead of CO2

Cross-references:
* RHEA: 36634
